A compound

## Properties
- Formula: C8H11N3O3
- Exact mass: 197.08
- Mol weight: 197.1912

Name of this compound: Methyl5-(but-3-en-1-yl)amino-1,3,4-oxadiazole-2-carboxylate
KEGG compound C12245

## Cross-references
- PubChem: 14390
- ChEBI: 31833
- NIKKAJI: J1.811.909I
